MOB3B (MOB1, Mps One Binder kinase activator-like 2B (yeast))
Signalling relations curated in SPIKE. Organism: Homo sapiens.

- Upstream: MYC inhibits (-) MOB3B by transcription regulation. MYC putative target genes [Zeller 2006, PMID 17093053]
- Interacts with: CNKSR2 (Y2H) [PMID 17145710, 17353931]; NT5C2 (IP) [PMID 16189514]; MAPK14 (Y2H) [PMID 20936779]